The HIF1 pathway in normoxia (A) and hypoxia (B)
A computational model of intracellular oxygen sensing by hypoxia-inducible factor HIF1α. Amina A. Qutub, et al. J Cell Sci. ;119(Pt 16):3467-3480. PMC2129128, F1

The HIF1 pathway in normoxia (A) and hypoxia (B). (A) HIF1α hydroxylation and degradation in the presence of oxygen involves: (1) the independent oxidation-reduction reactions of ascorbate (Asc) and iron (Fe); (2) and (3) prolyl hydroxlyase 2 (PHD2) binding to Fe, 2-oxoglutarate (2OG), and O2; (4) PHD2 hydroxylation of HIF1α; (5) unbound hydroxylated HIF1α moving in the cell cytoplasm; (6) the von Hippel Lindau (VHL)-Elongin B (EB)-Elongin C (EC) complex ubiquitylating HIF1α; and (7) HIF1α degradation. A change in shading of HIF1α indicates addition of a hydroxyl group. (B) In hypoxia, HIF1α enters the nucleus, where hydroxylation, but no degradation occurs. (1) and (2) PHD2 binding to Fe, 2OG and Asc, but not O2. (3) The protein inhibitor of growth 4 (ING4) binding to PHD2 may regulate HIF1α transcriptional activity and (4) block HIF1α-HIF1β binding. When HIF1α-HIF1β binding occurs, the HIF1 dimer can transcriptionally activate genes at the hypoxia response element (HRE) site.
